FBXO31 (F-box protein 31)
Signalling relations curated in SPIKE. Organism: Homo sapiens.

- Member of: SCF-FBXO31 (complex)
- Upstream: MYC activates (+) FBXO31 by transcription regulation. MYC putative target genes [Zeller 2006, PMID 17093053]
- Upstream: ATM activates (+) FBXO31 by phosphorylation [Santra 2009, PMID 19412162]
- Downstream: FBXO31 inhibits (-) CCND1 by physical interaction [Santra 2009, PMID 19412162]
- Interacts with: CCND1 (IP) [PMID 19412162]